Curated chemical-gene interactions, Comparative Toxicogenomics Database
Organism: Danio rerio

The compound results in increased expression of mRNA:
- baxa, bcl2a, ccng1, mt-co1, cygb1, hsp70l, jun, sod1, sod2, tp53 (PMID 21538407)

Compound: Bleaching Agents (MeSH D057886)
